EC 2.1.1.208: 23S rRNA (uridine(2479)-2'-O)-methyltransferase

Reaction catalysed:
- uridine(2479) in 23S rRNA + S-adenosyl-L-methionine = 2'-O-methyluridine(2479) in 23S rRNA + S-adenosyl-L-homocysteine + H(+)
Comments:
- Streptomyces viridochromogenes produces the antibiotic avilamycin A which binds to the 50S ribosomal subunit to inhibit protein synthesis.
- To protect itself from the antibiotic, Streptomyces viridochromogenes utilizes two methyltransferases, 23S rRNA (uridine(2479)-2'-O)-methyltransferase and EC 2.1.1.209 whose actions confer avilamycin resistance to the RNA.
Class: Transferases (EC 2.-.-.-) > Transferring one-carbon groups (EC 2.1.-.-) > Methyltransferases (EC 2.1.1.-)
Rhea reactions: uridine(2479) in 23S rRNA + S-adenosyl-L-methionine = 2'-O-methyluridine(2479) in 23S rRNA + S-adenosyl-L-homocysteine + H(+) (RHEA:43092)

Swiss-Prot proteins (1 in 1 organisms):
- Streptomyces viridochromogenes: aviRb (Q9F5K6)
